Chlorite (cpd01054) in ModelSEED biochemistry

formula ClO2, charge 0, mass 67.0

Synonyms: Chlorous acid; ClO2(-); [ClO2](-); dioxidochlorate(1-)

KEGG C01486; MetaCyc CHLORITE; ChEBI 17441

Formed in:
- O2 + H+ <=> Chlorite (rxn03987, EC 1.13.11.49)
- Chlorate + AH2 <=> H2O + Chlorite + A (rxn06415, EC 1.97.1.1)
- O2 + Cl- <=> Chlorite (rxn06953, EC 1.13.11.49)
- Chlorate + Donor-H2 <=> H2O + H+ + Chlorite + Acceptor (rxn17369, EC 1.97.1.1)
- H+ + perchlorate + Donor-H2 <=> 2 H2O + Chlorite + Acceptor (rxn21889, EC 1.97.1.-)
- perchlorate + 2 Donor-H2 <=> 2 H2O + H+ + Chlorite + 2 Acceptor (rxn47065)
- 2 H+ + Chlorate + Donor-H2 <=> H2O + Chlorite + Sulfur-Acceptors (rxn49057)